Regulator: PF-3845
Type: chemical
Organism: Homo sapiens
Identifier: CID:25154867

Targets:
PF-3845 (chemical) down-regulates FAAH by chemical inhibition. Other